Organism: Rattus norvegicus (Rat)

Sub-pathway: D-glucuronate from myo-inositol
Step 1 of 1: Inositol oxygenase, gene Miox, UniProt Q9QXN4, EC 1.13.99.1
  myo-inositol + O2 = D-glucuronate + H2O + H(+) [RHEA:23696]
  Cofactors: Fe cation
  Location: Cytoplasm

Pathway: myo-inositol degradation into D-glucuronate (polyol metabolism) in Rattus norvegicus (Rat).
